Reaction: patellamide C precursor peptide (PatE) + 4 ATP = patellamide C precursor peptide containing azoline residues + 4 H(+) + 4 ADP + 4 phosphate
Mass and charge balanced.

The same reaction in each source database:
- MetaCyc: 4 ATP + patellamide C precursor peptide (PatE) => 4 ADP + 4 phosphate + patellamide C precursor peptide containing azoline residues + 4 H+

Names: oxazoline synthase
EC numbers: 6.2.2.2 (oxazoline synthase)
Source identifiers: MetaCyc RXN-21191
MetaNetX MNXR192944
